Organism: Bradyrhizobium sp. (strain BTAi1 / ATCC BAA-1182)

Member: Phosphoenolpyruvate carboxykinase (ATP), gene pckA (BBta_7365), UniProt A5EST5, EC 4.1.1.49
  oxaloacetate + ATP = phosphoenolpyruvate + ADP + CO2 [RHEA:18617]
  Cofactors: Mn(2+)
  Location: Cytoplasm
  Evidence for the pathway: by sequence model
Member: Triosephosphate isomerase, gene tpiA (BBta_4480), UniProt A5EK22, EC 5.3.1.1
  D-glyceraldehyde 3-phosphate = dihydroxyacetone phosphate [RHEA:18585]
  Location: Cytoplasm
  Evidence for the pathway: by sequence model

Pathway: gluconeogenesis (carbohydrate biosynthesis) in Bradyrhizobium sp. (strain BTAi1 / ATCC BAA-1182).
